One subsystem of iCHOv1_DG44, a genome-scale metabolic model of Cricetulus griseus: 1 reaction.
The model file names no subsystems; reactions are grouped by the subsystem or pathway that their identifiers have in BiGG, VMH, KEGG or MetaCyc, so a group may be only a fragment of its pathway.

1. Guanosine aminohydrolase EC:3.5.4.15
   Guanosine + H2O + H+ => Ammonium + Xanthosine  (cytosol)

Subsystem: Nucleotide interconversion